Reaction: 4 hexadecanoate (MNXM108) + Cardiolipin (18:2/18:2/18:2/18:2) (MNXM1092715) + 4 CoA (MNXM727276) = 4 (9Z,12Z)-octadecadienoyl-CoA (MNXM735506) + Cardiolipin (tetrahexadecanoyl, n-C16:0) (MNXM736425) + 4 H2O (WATER)
Not balanced or not checked.

The same reaction in each source database:
- BiGG: 4 Coenzyme A + 4 H+ + 4 Hexadecanoate (n-C16:0) + Cardiolipin (18:2/18:2/18:2/18:2) = 4 H2O H2O + 4 Linoleic coenzyme A + Cardiolipin (tetrahexadecanoyl, n-C16:0)

Names: Cardiolipin maturation

Source identifiers: BiGG CLM_m
MetaNetX MNXR155297
